Organism: Drosophila melanogaster

Ligands in cell-cell communication lists:
1. BthD (Selenoprotein BthD): listed by FlyPhoneDB2; other; low rank; prediction
2. [this receptor] (Cadherin-89D): listed by FlyPhoneDB2; other; high rank; annotation
3. alphaTry (Trypsin alpha): listed by FlyPhoneDB2; other; moderate rank; prediction
4. deltaTry (Trypsin delta): listed by FlyPhoneDB2; other; moderate rank; prediction

Receptor: Cad89D
Protein name: Cadherin-89D